MNXR179638: THYKI-RXN

Reaction: ATP (MNXM3) + thymidine (MNXM420) = ADP (MNXM40333) + thiamine phosphate (MNXM662)
Not balanced or not checked.
Compounds:
- ATP (MNXM3; chebi:30616), C10H12N5O13P3, charge -4, SMILES NC1=NC=NC2=C1N=CN2[C@@H]1O[C@H](COP(=O)([O-])OP(=O)([O-])OP(=O)([O-])[O-])[C@@H](O)[C@H]1O
- thymidine (MNXM420; chebi:17748), C10H14N2O5, charge 0, SMILES CC1=CN([C@H]2C[C@H](O)[C@@H](CO)O2)C(=O)NC1=O
- ADP (MNXM40333; chebi:456216), C10H12N5O10P2, charge -3, SMILES NC1=NC=NC2=C1N=CN2[C@@H]1O[C@H](COP(=O)([O-])OP(=O)([O-])[O-])[C@@H](O)[C@H]1O
- thiamine phosphate (MNXM662; chebi:37575), C12H16N4O4PS, charge -1, SMILES CC1=NC(N)=C(C[N+]2=CSC(CCOP(=O)([O-])[O-])=C2C)C=N1

The same reaction in each source database:
- ModelSEED rxn31089 (THYKI-RXN; reac_1350): ATP + Thymidine = ADP + Thiamine phosphate
